Reaction: D-sorbitol 6-phosphate [side 1] + pyruvate [side 1] = D-sorbitol [side 2] + phosphoenolpyruvate [side 1]
Mass and charge balanced. Transport between compartments.
Compounds:
- D-sorbitol 6-phosphate (MNXM1104463; chebi:60084), C6H13O9P, charge -2, SMILES O=P([O-])([O-])OC[C@@H](O)[C@@H](O)[C@H](O)[C@@H](O)CO
- pyruvate (MNXM23; chebi:15361), C3H3O3, charge -1, SMILES CC(=O)C(=O)[O-]
- D-sorbitol (MNXM736685; chebi:17924), C6H14O6, charge 0, SMILES OC[C@@H](O)[C@@H](O)[C@H](O)[C@@H](O)CO
- phosphoenolpyruvate (MNXM73; chebi:58702), C3H2O6P, charge -3, SMILES C=C(OP(=O)([O-])[O-])C(=O)[O-]

The same reaction in each source database:
- BiGG: Pyruvate [cytosol] + D-Sorbitol 6-phosphate [cytosol] = Phosphoenolpyruvate [cytosol] + D-Sorbitol [extracellular]
- BiGG: Pyruvate [cytosol] + D-Sorbitol 6-phosphate [cytosol] = Phosphoenolpyruvate [cytosol] + D-Sorbitol [periplasm]

Names: D-sorbitol transport via PEP:Pyr PTS; D-sorbitol transport via PEP:Pyr PTS (periplasm)

Source identifiers: BiGG SBTpts, BiGG SBTptspp
MetaNetX MNXR192038
